Relations of Homo sapiens SIRPD in Comparative Toxicogenomics Database, through Pathway Commons
Pathway Commons computed the links between genes from records about chemicals. Many just mean that two genes share a chemical or a treatment in the cited papers.

SIRPD is affected by 3,3',4,4',5-pentachlorobiphenyl [PMID 23146750]; CGP 52608 [PMID 28238834]; all-trans-retinoic acid [PMID 33167477]; benzo[a]pyrene [PMID 27901495]; ethyl methanesulfonate [PMID 23649840]; methyl methanesulfonate [PMID 23649840]; propanal [PMID 26079696]; sulforaphane [PMID 26833863]; valproic acid [PMID 29154799].
SIRPD is in a complex with RORA.